Reaction: (Z)-1-(L-cysteinylglycin-S-yl)-N-hydroxy-omega-(methylsulfanyl)heptan-1-imine + H2O = Ser-Gly + (Z)-omega-(methylsulfanyl)heptyl-thiohydroximate
Mass and charge balanced.

The same reaction in each source database:
- MetaCyc: (Z)-1-(L-cysteinylglycin-S-yl)-N-hydroxy-omega-(methylsulfanyl)heptan-1-imine + H2O => (Z)-omega-(methylsulfanyl)heptyl-thiohydroximate + L-seryl-glycine
- ModelSEED: H2O + 7-methylthioheptylhydroximoyl-cysteinylglycine = H+ + L-Serylglycine + 7-methylthioheptylhydroximate

Names: RXN-11441.c
EC numbers: 4.4.1.M2
Source identifiers: MetaCyc RXN-11441, ModelSEED rxn21831
MetaNetX MNXR116945
